Ligand: TIM-1
Organism: Homo sapiens

Receptors in cell-cell communication lists:
- CD300LB (CMRF35-like molecule 7): listed by LRdb; PMID 20566714